MNXR194691: reaction in the MetaNetX namespace

Reaction: 3-methylbutanoate (MNXM1137662) + H(+) (MNXM1) + CoA (MNXM727276) = 3-methylbutanoyl-CoA (MNXM1363975) + H2O (WATER)
Mass and charge balanced.

The same reaction in each source database:
- MetaCyc RXN-21794: 3-methylbutanoyl-CoA + H2O => 3-methylbutanoate + coenzyme A + H+
- Rhea 66984: 3-methylbutanoyl-CoA + H2O = 3-methylbutanoate + CoA + H(+)
